Regulon: lutR regulon
Species: Bacillus subtilis 168
Database: SubtiWiki
Description: transcriptional repressor, (GntR family)
Regulator gene: L-lactate utilization global transcriptional regulator (GntR family)
Function: control of lactate utilization
Locus: BSU_34180
References: PMID 25031425, 24196425

Activated targets (4):
Operon tapA-sipW-tasA
  - tapA (BSU_24640), primer for TasA oligomerization
  - sipW (BSU_24630), signal peptidase I
  - tasA (BSU_24620), major component of biofilm matrix
- bslA (BSU_31080), biofilm surface layer, inhibitor of KinA autophosphorylation

Repressed targets (4):
Operon lutA-lutB-lutC
  - lutA (BSU_34050), lactate oxidase: description
  - lutB (BSU_34040), lactate oxidase: description
  - lutC (BSU_34030), unknown: description
- lutP (BSU_34190), lactate permease: description
